Text mining of the figure suggests these Homo sapiens genes: CYP11A1, STAR, GUCY2C, CD163L1, CYP11B1, CYP17A1, POR, VDAC2

Caption: Steroid hormone synthesis pathway. P450scc: cholesterol side-chain cleavage enzyme; STAR: steroidogenic acute regulatory protein; POR: cytochrome P450 reductase; P450c17: steroid 17 alpha-hydroxylase/17,20 lyase; HSD: hydroxysteroid dehydrogenase; P450c21: 21-hydroxylase; P450c11: 11 β-hydroxylase; P450Aro: aromatase. Solid black arrows: conversion; solid blue circles: catalysis; dashed blue lines: stimulation; solid dashed red lines: associated disorders; red box and crosses: hormonal deficiencies in 21-OHD
Paper: Severe Hyperandrogenism in 46,XX Congenital Adrenal Hyperplasia: Molecular Physiopathology, Late Diagnoses, and Personalized Management. Gianluca Cera, et al. Int J Mol Sci. 2024 Nov;25(21). PMC11545884, F1
Pathway figure: Steroid hormone synthesis pathway
